Hsph1: innate immunity interactions
Curated in InnateDB. Organism: Mus musculus.

- Eed interacts with Hsph1 (physical association). coimmunoprecipitation, stem cell, embryo, PMID 24457600; affinity chromatography technology, PMID 24457600